alpha-pinene (part 25 of 25)
Homo sapiens, Comparative Toxicogenomics Database, MeSH C005451

- [Acrolein co-treated with methacrylaldehyde co-treated with alpha-pinene co-treated with Ozone] results in decreased expression of ZFYVE27 mRNA (PMID 32699268)
- [Air Pollutants results in increased abundance of [Acrolein co-treated with methacrylaldehyde co-treated with alpha-pinene co-treated with Ozone]] which results in decreased expression of ZFYVE27 mRNA (PMID 32699268)
- [Acrolein co-treated with methacrylaldehyde co-treated with alpha-pinene co-treated with Ozone] results in increased oxidation of ZGPAT mRNA (PMID 32699268)
- [Air Pollutants results in increased abundance of [Acrolein co-treated with methacrylaldehyde co-treated with alpha-pinene co-treated with Ozone]] which results in increased oxidation of ZGPAT mRNA (PMID 32699268)
- [Acrolein co-treated with methacrylaldehyde co-treated with alpha-pinene co-treated with Ozone] results in decreased expression of ZHX3 mRNA (PMID 32699268)
- [Air Pollutants results in increased abundance of [Acrolein co-treated with methacrylaldehyde co-treated with alpha-pinene co-treated with Ozone]] which results in decreased expression of ZHX3 mRNA (PMID 32699268)
- [Acrolein co-treated with methacrylaldehyde co-treated with alpha-pinene co-treated with Ozone] results in increased oxidation of ZMAT2 mRNA (PMID 32699268)
- [Air Pollutants results in increased abundance of [Acrolein co-treated with methacrylaldehyde co-treated with alpha-pinene co-treated with Ozone]] which results in increased oxidation of ZMAT2 mRNA (PMID 32699268)
- [Acrolein co-treated with methacrylaldehyde co-treated with alpha-pinene co-treated with Ozone] results in increased oxidation of ZMIZ2 mRNA (PMID 32699268)
- [Air Pollutants results in increased abundance of [Acrolein co-treated with methacrylaldehyde co-treated with alpha-pinene co-treated with Ozone]] which results in increased oxidation of ZMIZ2 mRNA (PMID 32699268)
- [Acrolein co-treated with methacrylaldehyde co-treated with alpha-pinene co-treated with Ozone] results in increased oxidation of ZMYM3 mRNA (PMID 32699268)
- [Air Pollutants results in increased abundance of [Acrolein co-treated with methacrylaldehyde co-treated with alpha-pinene co-treated with Ozone]] which results in increased oxidation of ZMYM3 mRNA (PMID 32699268)
- [Acrolein co-treated with methacrylaldehyde co-treated with alpha-pinene co-treated with Ozone] results in decreased expression of ZMYM5 mRNA (PMID 32699268)
- [Air Pollutants results in increased abundance of [Acrolein co-treated with methacrylaldehyde co-treated with alpha-pinene co-treated with Ozone]] which results in decreased expression of ZMYM5 mRNA (PMID 32699268)
- [Acrolein co-treated with methacrylaldehyde co-treated with alpha-pinene co-treated with Ozone] results in decreased expression of ZMYND8 mRNA (PMID 32699268)
- [Air Pollutants results in increased abundance of [Acrolein co-treated with methacrylaldehyde co-treated with alpha-pinene co-treated with Ozone]] which results in decreased expression of ZMYND8 mRNA (PMID 32699268)
- [Acrolein co-treated with methacrylaldehyde co-treated with alpha-pinene co-treated with Ozone] results in decreased expression of ZNF12 mRNA (PMID 32699268)
- [Air Pollutants results in increased abundance of [Acrolein co-treated with methacrylaldehyde co-treated with alpha-pinene co-treated with Ozone]] which results in decreased expression of ZNF12 mRNA (PMID 32699268)
- [Acrolein co-treated with methacrylaldehyde co-treated with alpha-pinene co-treated with Ozone] results in decreased expression of ZNF180 mRNA (PMID 32699268)
- [Air Pollutants results in increased abundance of [Acrolein co-treated with methacrylaldehyde co-treated with alpha-pinene co-treated with Ozone]] which results in decreased expression of ZNF180 mRNA (PMID 32699268)
- [Acrolein co-treated with methacrylaldehyde co-treated with alpha-pinene co-treated with Ozone] results in increased expression of ZNF185 mRNA (PMID 32699268)
- [Air Pollutants results in increased abundance of [Acrolein co-treated with methacrylaldehyde co-treated with alpha-pinene co-treated with Ozone]] which results in increased expression of ZNF185 mRNA (PMID 32699268)
- [Acrolein co-treated with methacrylaldehyde co-treated with alpha-pinene co-treated with Ozone] results in increased expression of ZNF211 mRNA (PMID 32699268)
- [Air Pollutants results in increased abundance of [Acrolein co-treated with methacrylaldehyde co-treated with alpha-pinene co-treated with Ozone]] which results in increased expression of ZNF211 mRNA (PMID 32699268)
- [Acrolein co-treated with methacrylaldehyde co-treated with alpha-pinene co-treated with Ozone] results in increased oxidation of ZNF215 mRNA (PMID 32699268)
- [Air Pollutants results in increased abundance of [Acrolein co-treated with methacrylaldehyde co-treated with alpha-pinene co-treated with Ozone]] which results in increased oxidation of ZNF215 mRNA (PMID 32699268)
- [Acrolein co-treated with methacrylaldehyde co-treated with alpha-pinene co-treated with Ozone] results in increased oxidation of ZNF219 mRNA (PMID 32699268)
- [Air Pollutants results in increased abundance of [Acrolein co-treated with methacrylaldehyde co-treated with alpha-pinene co-treated with Ozone]] which results in increased oxidation of ZNF219 mRNA (PMID 32699268)
- [Acrolein co-treated with methacrylaldehyde co-treated with alpha-pinene co-treated with Ozone] results in increased oxidation of ZNF224 mRNA (PMID 32699268)
- [Air Pollutants results in increased abundance of [Acrolein co-treated with methacrylaldehyde co-treated with alpha-pinene co-treated with Ozone]] which results in increased oxidation of ZNF224 mRNA (PMID 32699268)
- [Acrolein co-treated with methacrylaldehyde co-treated with alpha-pinene co-treated with Ozone] results in decreased expression of ZNF227 mRNA (PMID 32699268)
- [Air Pollutants results in increased abundance of [Acrolein co-treated with methacrylaldehyde co-treated with alpha-pinene co-treated with Ozone]] which results in decreased expression of ZNF227 mRNA (PMID 32699268)
- [Acrolein co-treated with methacrylaldehyde co-treated with alpha-pinene co-treated with Ozone] results in increased expression of ZNF23 mRNA (PMID 32699268)
- [Air Pollutants results in increased abundance of [Acrolein co-treated with methacrylaldehyde co-treated with alpha-pinene co-treated with Ozone]] which results in increased expression of ZNF23 mRNA (PMID 32699268)
- [Acrolein co-treated with methacrylaldehyde co-treated with alpha-pinene co-treated with Ozone] results in increased oxidation of ZNF24 mRNA (PMID 32699268)
- [Air Pollutants results in increased abundance of [Acrolein co-treated with methacrylaldehyde co-treated with alpha-pinene co-treated with Ozone]] which results in increased oxidation of ZNF24 mRNA (PMID 32699268)
- [Acrolein co-treated with methacrylaldehyde co-treated with alpha-pinene co-treated with Ozone] results in increased expression of ZNF256 mRNA (PMID 32699268)
- [Air Pollutants results in increased abundance of [Acrolein co-treated with methacrylaldehyde co-treated with alpha-pinene co-treated with Ozone]] which results in increased expression of ZNF256 mRNA (PMID 32699268)
- [Acrolein co-treated with methacrylaldehyde co-treated with alpha-pinene co-treated with Ozone] results in decreased expression of ZNF264 mRNA (PMID 32699268)
- [Air Pollutants results in increased abundance of [Acrolein co-treated with methacrylaldehyde co-treated with alpha-pinene co-treated with Ozone]] which results in decreased expression of ZNF264 mRNA (PMID 32699268)
- [Acrolein co-treated with methacrylaldehyde co-treated with alpha-pinene co-treated with Ozone] results in increased expression of ZNF268 mRNA (PMID 32699268)
- [Air Pollutants results in increased abundance of [Acrolein co-treated with methacrylaldehyde co-treated with alpha-pinene co-treated with Ozone]] which results in increased expression of ZNF268 mRNA (PMID 32699268)
- [Acrolein co-treated with methacrylaldehyde co-treated with alpha-pinene co-treated with Ozone] results in decreased expression of ZNF296 mRNA (PMID 32699268)
- [Air Pollutants results in increased abundance of [Acrolein co-treated with methacrylaldehyde co-treated with alpha-pinene co-treated with Ozone]] which results in decreased expression of ZNF296 mRNA (PMID 32699268)
- [Acrolein co-treated with methacrylaldehyde co-treated with alpha-pinene co-treated with Ozone] results in increased oxidation of ZNF30 mRNA (PMID 32699268)
- [Air Pollutants results in increased abundance of [Acrolein co-treated with methacrylaldehyde co-treated with alpha-pinene co-treated with Ozone]] which results in increased oxidation of ZNF30 mRNA (PMID 32699268)
- [Acrolein co-treated with methacrylaldehyde co-treated with alpha-pinene co-treated with Ozone] results in increased oxidation of ZNF410 mRNA (PMID 32699268)
- [Air Pollutants results in increased abundance of [Acrolein co-treated with methacrylaldehyde co-treated with alpha-pinene co-treated with Ozone]] which results in increased oxidation of ZNF410 mRNA (PMID 32699268)
- [Acrolein co-treated with methacrylaldehyde co-treated with alpha-pinene co-treated with Ozone] results in decreased expression of ZNF418 mRNA (PMID 32699268)
- [Air Pollutants results in increased abundance of [Acrolein co-treated with methacrylaldehyde co-treated with alpha-pinene co-treated with Ozone]] which results in decreased expression of ZNF418 mRNA (PMID 32699268)
- [Acrolein co-treated with methacrylaldehyde co-treated with alpha-pinene co-treated with Ozone] results in decreased expression of and results in increased oxidation of ZNF45 mRNA (PMID 32699268)
- [Air Pollutants results in increased abundance of [Acrolein co-treated with methacrylaldehyde co-treated with alpha-pinene co-treated with Ozone]] which results in decreased expression of and results in increased oxidation of ZNF45 mRNA (PMID 32699268)
- [Acrolein co-treated with methacrylaldehyde co-treated with alpha-pinene co-treated with Ozone] results in decreased expression of ZNF451 mRNA (PMID 32699268)
- [Air Pollutants results in increased abundance of [Acrolein co-treated with methacrylaldehyde co-treated with alpha-pinene co-treated with Ozone]] which results in decreased expression of ZNF451 mRNA (PMID 32699268)
- [Acrolein co-treated with methacrylaldehyde co-treated with alpha-pinene co-treated with Ozone] results in increased oxidation of ZNF480 mRNA (PMID 32699268)
- [Air Pollutants results in increased abundance of [Acrolein co-treated with methacrylaldehyde co-treated with alpha-pinene co-treated with Ozone]] which results in increased oxidation of ZNF480 mRNA (PMID 32699268)
- [Acrolein co-treated with methacrylaldehyde co-treated with alpha-pinene co-treated with Ozone] results in decreased expression of ZNF487 mRNA (PMID 32699268)
- [Air Pollutants results in increased abundance of [Acrolein co-treated with methacrylaldehyde co-treated with alpha-pinene co-treated with Ozone]] which results in decreased expression of ZNF487 mRNA (PMID 32699268)
- [Acrolein co-treated with methacrylaldehyde co-treated with alpha-pinene co-treated with Ozone] results in increased oxidation of ZNF532 mRNA (PMID 32699268)
- [Air Pollutants results in increased abundance of [Acrolein co-treated with methacrylaldehyde co-treated with alpha-pinene co-treated with Ozone]] which results in increased oxidation of ZNF532 mRNA (PMID 32699268)
- [Acrolein co-treated with methacrylaldehyde co-treated with alpha-pinene co-treated with Ozone] results in increased expression of ZNF559 mRNA (PMID 32699268)
- [Air Pollutants results in increased abundance of [Acrolein co-treated with methacrylaldehyde co-treated with alpha-pinene co-treated with Ozone]] which results in increased expression of ZNF559 mRNA (PMID 32699268)
- [Acrolein co-treated with methacrylaldehyde co-treated with alpha-pinene co-treated with Ozone] results in decreased expression of and results in increased oxidation of ZNF562 mRNA (PMID 32699268)
- [Air Pollutants results in increased abundance of [Acrolein co-treated with methacrylaldehyde co-treated with alpha-pinene co-treated with Ozone]] which results in decreased expression of and results in increased oxidation of ZNF562 mRNA (PMID 32699268)
- [Acrolein co-treated with methacrylaldehyde co-treated with alpha-pinene co-treated with Ozone] results in decreased expression of ZNF569 mRNA (PMID 32699268)
- [Air Pollutants results in increased abundance of [Acrolein co-treated with methacrylaldehyde co-treated with alpha-pinene co-treated with Ozone]] which results in decreased expression of ZNF569 mRNA (PMID 32699268)
- [Acrolein co-treated with methacrylaldehyde co-treated with alpha-pinene co-treated with Ozone] results in increased oxidation of ZNF57 mRNA (PMID 32699268)
- [Air Pollutants results in increased abundance of [Acrolein co-treated with methacrylaldehyde co-treated with alpha-pinene co-treated with Ozone]] which results in increased oxidation of ZNF57 mRNA (PMID 32699268)
- [Acrolein co-treated with methacrylaldehyde co-treated with alpha-pinene co-treated with Ozone] results in decreased expression of ZNF573 mRNA (PMID 32699268)
- [Air Pollutants results in increased abundance of [Acrolein co-treated with methacrylaldehyde co-treated with alpha-pinene co-treated with Ozone]] which results in decreased expression of ZNF573 mRNA (PMID 32699268)
- [Acrolein co-treated with methacrylaldehyde co-treated with alpha-pinene co-treated with Ozone] results in increased oxidation of ZNF587B mRNA (PMID 32699268)
- [Air Pollutants results in increased abundance of [Acrolein co-treated with methacrylaldehyde co-treated with alpha-pinene co-treated with Ozone]] which results in increased oxidation of ZNF587B mRNA (PMID 32699268)
- [Acrolein co-treated with methacrylaldehyde co-treated with alpha-pinene co-treated with Ozone] results in decreased expression of ZNF589 mRNA (PMID 32699268)
- [Air Pollutants results in increased abundance of [Acrolein co-treated with methacrylaldehyde co-treated with alpha-pinene co-treated with Ozone]] which results in decreased expression of ZNF589 mRNA (PMID 32699268)
- [Acrolein co-treated with methacrylaldehyde co-treated with alpha-pinene co-treated with Ozone] results in decreased expression of ZNF597 mRNA (PMID 32699268)
- [Air Pollutants results in increased abundance of [Acrolein co-treated with methacrylaldehyde co-treated with alpha-pinene co-treated with Ozone]] which results in decreased expression of ZNF597 mRNA (PMID 32699268)
- [Acrolein co-treated with methacrylaldehyde co-treated with alpha-pinene co-treated with Ozone] results in decreased expression of ZNF608 mRNA (PMID 32699268)
- [Air Pollutants results in increased abundance of [Acrolein co-treated with methacrylaldehyde co-treated with alpha-pinene co-treated with Ozone]] which results in decreased expression of ZNF608 mRNA (PMID 32699268)
- [Acrolein co-treated with methacrylaldehyde co-treated with alpha-pinene co-treated with Ozone] results in increased oxidation of ZNF624 mRNA (PMID 32699268)
- [Air Pollutants results in increased abundance of [Acrolein co-treated with methacrylaldehyde co-treated with alpha-pinene co-treated with Ozone]] which results in increased oxidation of ZNF624 mRNA (PMID 32699268)
- [Acrolein co-treated with methacrylaldehyde co-treated with alpha-pinene co-treated with Ozone] results in increased oxidation of ZNF627 mRNA (PMID 32699268)
- [Air Pollutants results in increased abundance of [Acrolein co-treated with methacrylaldehyde co-treated with alpha-pinene co-treated with Ozone]] which results in increased oxidation of ZNF627 mRNA (PMID 32699268)
- [Acrolein co-treated with methacrylaldehyde co-treated with alpha-pinene co-treated with Ozone] results in decreased expression of ZNF644 mRNA (PMID 32699268)
- [Air Pollutants results in increased abundance of [Acrolein co-treated with methacrylaldehyde co-treated with alpha-pinene co-treated with Ozone]] which results in decreased expression of ZNF644 mRNA (PMID 32699268)
- [Acrolein co-treated with methacrylaldehyde co-treated with alpha-pinene co-treated with Ozone] results in increased expression of ZNF655 mRNA (PMID 32699268)
- [Air Pollutants results in increased abundance of [Acrolein co-treated with methacrylaldehyde co-treated with alpha-pinene co-treated with Ozone]] which results in increased expression of ZNF655 mRNA (PMID 32699268)
- [Acrolein co-treated with methacrylaldehyde co-treated with alpha-pinene co-treated with Ozone] results in decreased expression of ZNF667 mRNA (PMID 32699268)
- [Air Pollutants results in increased abundance of [Acrolein co-treated with methacrylaldehyde co-treated with alpha-pinene co-treated with Ozone]] which results in decreased expression of ZNF667 mRNA (PMID 32699268)
- [Acrolein co-treated with methacrylaldehyde co-treated with alpha-pinene co-treated with Ozone] results in decreased expression of and results in increased oxidation of ZNF668 mRNA (PMID 32699268)
- [Air Pollutants results in increased abundance of [Acrolein co-treated with methacrylaldehyde co-treated with alpha-pinene co-treated with Ozone]] which results in decreased expression of and results in increased oxidation of ZNF668 mRNA (PMID 32699268)
- [Acrolein co-treated with methacrylaldehyde co-treated with alpha-pinene co-treated with Ozone] results in decreased expression of ZNF682 mRNA (PMID 32699268)
- [Air Pollutants results in increased abundance of [Acrolein co-treated with methacrylaldehyde co-treated with alpha-pinene co-treated with Ozone]] which results in decreased expression of ZNF682 mRNA (PMID 32699268)
- [Acrolein co-treated with methacrylaldehyde co-treated with alpha-pinene co-treated with Ozone] results in decreased expression of ZNF699 mRNA (PMID 32699268)
- [Air Pollutants results in increased abundance of [Acrolein co-treated with methacrylaldehyde co-treated with alpha-pinene co-treated with Ozone]] which results in decreased expression of ZNF699 mRNA (PMID 32699268)
- [Acrolein co-treated with methacrylaldehyde co-treated with alpha-pinene co-treated with Ozone] results in increased oxidation of ZNF707 mRNA (PMID 32699268)
- [Air Pollutants results in increased abundance of [Acrolein co-treated with methacrylaldehyde co-treated with alpha-pinene co-treated with Ozone]] which results in increased oxidation of ZNF707 mRNA (PMID 32699268)
- [Acrolein co-treated with methacrylaldehyde co-treated with alpha-pinene co-treated with Ozone] results in decreased expression of ZNF714 mRNA (PMID 32699268)
- [Air Pollutants results in increased abundance of [Acrolein co-treated with methacrylaldehyde co-treated with alpha-pinene co-treated with Ozone]] which results in decreased expression of ZNF714 mRNA (PMID 32699268)
- [Acrolein co-treated with methacrylaldehyde co-treated with alpha-pinene co-treated with Ozone] results in increased expression of ZNF717 mRNA (PMID 32699268)
- [Air Pollutants results in increased abundance of [Acrolein co-treated with methacrylaldehyde co-treated with alpha-pinene co-treated with Ozone]] which results in increased expression of ZNF717 mRNA (PMID 32699268)
- [Acrolein co-treated with methacrylaldehyde co-treated with alpha-pinene co-treated with Ozone] results in decreased expression of ZNF721 mRNA (PMID 32699268)
- [Air Pollutants results in increased abundance of [Acrolein co-treated with methacrylaldehyde co-treated with alpha-pinene co-treated with Ozone]] which results in decreased expression of ZNF721 mRNA (PMID 32699268)
- [Acrolein co-treated with methacrylaldehyde co-treated with alpha-pinene co-treated with Ozone] results in decreased expression of ZNF74 mRNA (PMID 32699268)
- [Air Pollutants results in increased abundance of [Acrolein co-treated with methacrylaldehyde co-treated with alpha-pinene co-treated with Ozone]] which results in decreased expression of ZNF74 mRNA (PMID 32699268)
- [Acrolein co-treated with methacrylaldehyde co-treated with alpha-pinene co-treated with Ozone] results in decreased expression of ZNF761 mRNA (PMID 32699268)
- [Air Pollutants results in increased abundance of [Acrolein co-treated with methacrylaldehyde co-treated with alpha-pinene co-treated with Ozone]] which results in decreased expression of ZNF761 mRNA (PMID 32699268)
- [Acrolein co-treated with methacrylaldehyde co-treated with alpha-pinene co-treated with Ozone] results in decreased expression of and results in increased oxidation of ZNF772 mRNA (PMID 32699268)
- [Air Pollutants results in increased abundance of [Acrolein co-treated with methacrylaldehyde co-treated with alpha-pinene co-treated with Ozone]] which results in decreased expression of and results in increased oxidation of ZNF772 mRNA (PMID 32699268)
- [Acrolein co-treated with methacrylaldehyde co-treated with alpha-pinene co-treated with Ozone] results in increased oxidation of ZNF780A mRNA (PMID 32699268)
- [Air Pollutants results in increased abundance of [Acrolein co-treated with methacrylaldehyde co-treated with alpha-pinene co-treated with Ozone]] which results in increased oxidation of ZNF780A mRNA (PMID 32699268)
- [Acrolein co-treated with methacrylaldehyde co-treated with alpha-pinene co-treated with Ozone] results in increased oxidation of ZNF790 mRNA (PMID 32699268)
- [Air Pollutants results in increased abundance of [Acrolein co-treated with methacrylaldehyde co-treated with alpha-pinene co-treated with Ozone]] which results in increased oxidation of ZNF790 mRNA (PMID 32699268)
- [Acrolein co-treated with methacrylaldehyde co-treated with alpha-pinene co-treated with Ozone] results in decreased expression of ZNF791 mRNA (PMID 32699268)
- [Air Pollutants results in increased abundance of [Acrolein co-treated with methacrylaldehyde co-treated with alpha-pinene co-treated with Ozone]] which results in decreased expression of ZNF791 mRNA (PMID 32699268)
- [Acrolein co-treated with methacrylaldehyde co-treated with alpha-pinene co-treated with Ozone] results in increased expression of ZNF821 mRNA (PMID 32699268)
- [Air Pollutants results in increased abundance of [Acrolein co-treated with methacrylaldehyde co-treated with alpha-pinene co-treated with Ozone]] which results in increased expression of ZNF821 mRNA (PMID 32699268)
- [Acrolein co-treated with methacrylaldehyde co-treated with alpha-pinene co-treated with Ozone] results in increased expression of ZNF83 mRNA (PMID 32699268)
- [Air Pollutants results in increased abundance of [Acrolein co-treated with methacrylaldehyde co-treated with alpha-pinene co-treated with Ozone]] which results in increased expression of ZNF83 mRNA (PMID 32699268)
- [Acrolein co-treated with methacrylaldehyde co-treated with alpha-pinene co-treated with Ozone] results in increased expression of ZNG1C mRNA (PMID 32699268)
- [Air Pollutants results in increased abundance of [Acrolein co-treated with methacrylaldehyde co-treated with alpha-pinene co-treated with Ozone]] which results in increased expression of ZNG1C mRNA (PMID 32699268)
- [Acrolein co-treated with methacrylaldehyde co-treated with alpha-pinene co-treated with Ozone] results in increased oxidation of ZNG1E mRNA (PMID 32699268)
- [Air Pollutants results in increased abundance of [Acrolein co-treated with methacrylaldehyde co-treated with alpha-pinene co-treated with Ozone]] which results in increased oxidation of ZNG1E mRNA (PMID 32699268)
- [Acrolein co-treated with methacrylaldehyde co-treated with alpha-pinene co-treated with Ozone] results in increased oxidation of ZSCAN18 mRNA (PMID 32699268)
- [Air Pollutants results in increased abundance of [Acrolein co-treated with methacrylaldehyde co-treated with alpha-pinene co-treated with Ozone]] which results in increased oxidation of ZSCAN18 mRNA (PMID 32699268)
- [Acrolein co-treated with methacrylaldehyde co-treated with alpha-pinene co-treated with Ozone] results in increased expression of and results in increased oxidation of ZSCAN29 mRNA (PMID 32699268)
- [Air Pollutants results in increased abundance of [Acrolein co-treated with methacrylaldehyde co-treated with alpha-pinene co-treated with Ozone]] which results in increased expression of and results in increased oxidation of ZSCAN29 mRNA (PMID 32699268)
- [Acrolein co-treated with methacrylaldehyde co-treated with alpha-pinene co-treated with Ozone] results in decreased expression of ZXDC mRNA (PMID 32699268)
- [Air Pollutants results in increased abundance of [Acrolein co-treated with methacrylaldehyde co-treated with alpha-pinene co-treated with Ozone]] which results in decreased expression of ZXDC mRNA (PMID 32699268)

Effects on cell and tissue processes:
- [Acrolein co-treated with methacrylaldehyde co-treated with alpha-pinene co-treated with Ozone] affects cholesterol metabolic process, in Lung, Cell Line (PMID 32699268)
- [[Acrolein co-treated with methacrylaldehyde co-treated with alpha-pinene co-treated with Ozone] affects cholesterol metabolic process] which results in decreased abundance of Cholesterol, in Lung, Cell Line (PMID 32699268)
- [Air Pollutants results in increased abundance of [Acrolein co-treated with methacrylaldehyde co-treated with alpha-pinene co-treated with Ozone]] which affects cholesterol metabolic process, in Lung, Cell Line (PMID 32699268)
- [[Air Pollutants results in increased abundance of [Acrolein co-treated with methacrylaldehyde co-treated with alpha-pinene co-treated with Ozone]] which affects cholesterol metabolic process] which results in decreased abundance of Cholesterol, in Lung, Cell Line (PMID 32699268)
- [Acrolein co-treated with methacrylaldehyde co-treated with alpha-pinene co-treated with Ozone] affects filamentous actin, in Lung, Cell Line (PMID 32699268)
- [Air Pollutants results in increased abundance of [Acrolein co-treated with methacrylaldehyde co-treated with alpha-pinene co-treated with Ozone]] which affects filamentous actin, in Lung, Cell Line (PMID 32699268)
- alpha-pinene affects regulation of respiratory gaseous exchange, in Lung (PMID 25108490)
- [Acrolein co-treated with methacrylaldehyde co-treated with alpha-pinene co-treated with Ozone] results in increased RNA modification, in Lung, Cell Line (PMID 32699268)
- [[Acrolein co-treated with methacrylaldehyde co-treated with alpha-pinene co-treated with Ozone] results in increased RNA modification] which results in increased abundance of 8-hydroxyguanosine, in Lung, Cell Line (PMID 32699268)
- [Air Pollutants results in increased abundance of [Acrolein co-treated with methacrylaldehyde co-treated with alpha-pinene co-treated with Ozone]] which results in increased RNA modification, in Lung, Cell Line (PMID 32699268)
- [[Air Pollutants results in increased abundance of [Acrolein co-treated with methacrylaldehyde co-treated with alpha-pinene co-treated with Ozone]] which results in increased RNA modification] which results in increased abundance of 8-hydroxyguanosine, in Lung, Cell Line (PMID 32699268)
